# rcnR regulon

Organism: Escherichia coli str. K-12 substr. MG1655
Source: Abasy Atlas

Repressed targets (3):
- rcnB (b2107), periplasmic protein involved in nickel/cobalt efflux: strong evidence
- rcnA (b2106), Ni2+ / Co2+ efflux transporter: strong evidence
- rcnR (b2105), RcnR DNA-binding transcriptional repressor: strong evidence

Regulator gene: b2105, DNA-binding transcriptional repressor RcnR
